NR2E3
Type: protein
Organism: Homo sapiens
Identifier: Q9Y5X4
Protein name: Photoreceptor-specific nuclear receptor

Curated causal relations that act on it:
- NR1D1 (Nuclear receptor subfamily 1 group D member 1) up-regulates NR2E3 (indirect).
  Evidence (PMID 15190009; Homo sapiens): Our results show that nr1d1 (rev-erb?) Also functions as a transcriptional activator of rod genes in the presence of nr2e3